A compound

Properties:
  Formula: C28H48O
  Exact mass: 400.3705
  Mol weight: 400.68

Reactions:
  this compound + NADP+ <=> 4alpha-Methyl-5alpha-cholest-7-en-3-one + NADPH + H+ (R05691, EC 1.1.1.270)

Classification:
  Lipids > ST  Sterol lipids > ST01 Sterols > ST0101 Cholesterol and derivatives
  Phytochemical compounds > Terpenoids > Steroids > Cholestane

Name of this compound: Lophenol
KEGG compound C08825
Also called: 4-Methylcholest-7-en-3-ol; 4alpha-Methyl-5alpha-cholest-7-en-3beta-ol

Cross-references:
  CAS: 481-25-4
  PubChem: 11018
  ChEBI: 18378
  LIPIDMAPS: LMST01010094
  KNApSAcK: C00003659
  J-GLOBAL: J12.379J
